MNXR182720: TrnRxn_cpd23443

Reaction: 5-ethylphenazine [side 1] = 5-ethylphenazine [side 2]
Mass and charge balanced. Transport between compartments.
Compounds:
- 5-ethylphenazine (MNXM737108; seedM:cpd23443), C15H16N2O4S, charge 0, SMILES CCOS(=O)(=O)[O-].C[N+]1=C2C=CC=CC2=NC2=CC=CC=C21

The same reaction in each source database:
- ModelSEED rxn39112 (TrnRxn_cpd23443): 5-ethylphenazine [inside] = 5-ethylphenazine [outside]
